Organism: Homo sapiens
Source: UniProt family, family

Members (3):
DKC1, TRUB1, TRUB2

Category: Pseudouridine synthase TruB